Pathway figure: EEDL on ox-LDL-induced foam cell formation in RAW 264.7 cells
Paper: Dan-Lou Prescription Inhibits Foam Cell Formation Induced by ox-LDL via the TLR4/NF-κB and PPARγ Signaling Pathways. Li-Na Gao, et al. Front Physiol. 2018;9:590. PMC5987004, FIGURE 10

Caption: Mechanisms of EEDL on ox-LDL-induced foam cell formation in RAW 264.7 cells. Ox-LDL entered into macrophages via LOX-1, TLR4, SRB1 and CD36, and induced lipid accumulation via PPARγ signaling pathway. Then the content of cell metabolites was changed such as cholesterol, ceramide, L-glutamine and arachidonic acid, resulting in lipid deposition, inflammatory damage, energy metabolism dysfunction, cell apoptosis. However, the EEDL mainly regulated TLR4 and SRB1 to inhibit the uptake of ox-LDL, inhibited PPARγ expression, and following, restored the abnormal metabolites induced by ox-LDL. In the TLR4/NF-κB signaling pathway, the EEDL mainly blocked the phosphorylation of IKKα/β, IκBα and NF-κB p65. Thereafter, the EEDL decreased the expression of TNF-α, COX-2 and MCP-1 to exert anti-inflammatory effect, and inhibited apoptosis in macrophages via regulating Bcl-2 family. In conclusion, EEDL prevented macrophages foam cell formation via the TLR4/NF-κB and PPARγ signaling pathways.
